Organism: Burkholderia mallei (strain SAVP1)

Sub-pathway: D-alanine from L-alanine
Step 1 of 1: Alanine racemase, gene alr (BMASAVP1_A2078), UniProt A1V591, EC 5.1.1.1
  L-alanine = D-alanine [RHEA:20249]
  Cofactors: pyridoxal 5'-phosphate
  Function: Catalyzes the interconversion of L-alanine and D-alanine. May also act on other amino acids.
  Evidence for the pathway: by sequence model

Pathway: D-alanine biosynthesis (amino-acid biosynthesis) in Burkholderia mallei (strain SAVP1).
